Organism: Schizosaccharomyces pombe
Source: Cyclebase 3.0 (Santos et al. 2015, PMID:25378319)

Genes (21):
- atf1 (Atf-CREB family transcription factor Atf1): (rank 233, peak 28%)
- bqt3 (bouquet formation protein Bqt3): (rank 477, peak 26%)
- eis1 (eisosome assembly protein Eis1): (rank 488, peak 25%)
- fim1 (fimbrin): (rank 337, peak 23%)
- isp7 (2-oxoglutarate-Fe(2+) oxygenase superfamily protein): (rank 243, peak 25%)
- nhp6 (High-mobility group non-histone chromatin protein): (rank 198, peak 20%)
- nrg1 (amino-acid permease): (rank 253, peak 28%)
- pcr1 (DNA-binding transcription factor Pcr1): (rank 228, peak 23%)
- pet2 (triose phosphate transmembrane transporter): (rank 313, peak 23%)
- pmc1 (P2 type calcium transporting P-type ATPase Pmc1): (rank 411, peak 26%)
- rst2 (DNA-binding transcription factor, glucose starvation sensing, Rst2): (rank 409, peak 23%)
- rtn1 (reticulon Rtn1): (rank 393, peak 28%)
- sap1 (switch-activating protein Sap1): (rank 115, peak 21%)
- SPOM_SPAC1039.06 (D-serine ammonia-lyase activity): (rank 451, peak 24%)
- SPOM_SPAC3G6.05 (Mpv17/PMP22 family protein 1): (rank 273, peak 28%)
- SPOM_SPACUNK4.15 (2',3'-cyclic-nucleotide 3'-phosphodiesterase): (rank 421, peak 23%)
- SPOM_SPBC11C11.06C (uncharacterized protein): (rank 292, peak 26%)
- SPOM_SPBPB2B2.18 (uncharacterized protein): (rank 457, peak 21%)
- sul2 (sulfate transporter): (rank 203, peak 20%)
- tgp1 (plasma membrane glycerophosphodiester transmembrane transporter): (rank 446, peak 25%)
- yhb1 (nitric oxide dioxygenase): (rank 186, peak 25%)

Gene list: Periodic genes peaking at 20 to 29% of the cell cycle
Peak time is given as a percentage of the cycle, counted from cell division.
Parent terms: is a Cell-cycle periodic genes (top 500 by Cyclebase rank)
